Ligand: L-Serine
Organism: Mus musculus

Receptors in cell-cell communication lists:
- Gprc6a (G protein-coupled receptor family C group 6 member A): listed by MEBOCOST; metabolite receptor
- Slc1a4 (Neutral amino acid transporter A): listed by MEBOCOST; metabolite transporter; PMID 33269112
- Slc1a5 (Neutral amino acid transporter B(0)): listed by MEBOCOST; metabolite transporter; PMID 33269112
- Slc3a2 (Amino acid transporter heavy chain SLC3A2): listed by MEBOCOST; metabolite transporter; PMID 33269112
- Slc43a1 (Large neutral amino acids transporter small subunit 3): listed by MEBOCOST; metabolite transporter
- Slc7a10 (Asc-type amino acid transporter 1): listed by MEBOCOST; metabolite transporter; PMID 33269112